UDP-N-acetyl-alpha-D-glucosamine biosynthesis in Citrobacter koseri (strain ATCC BAA-895 / CDC 4225-83 / SGSC4696)

Class: Nucleotide-sugar biosynthesis

Sub-pathway: N-acetyl-alpha-D-glucosamine 1-phosphate from alpha-D-glucosamine 6-phosphate (route II)
Step 2 of 2: Bifunctional protein GlmU, gene glmU (CKO_00067), UniProt A8ACN3, EC 2.7.7.23, 2.3.1.157
  alpha-D-glucosamine 1-phosphate + acetyl-CoA = N-acetyl-alpha-D-glucosamine 1-phosphate + CoA + H(+) [RHEA:13725]
  N-acetyl-alpha-D-glucosamine 1-phosphate + UTP + H(+) = UDP-N-acetyl-alpha-D-glucosamine + diphosphate [RHEA:13509]
  Cofactors: Mg(2+)
  Location: Cytoplasm
  Function: Catalyzes the last two sequential reactions in the de novo biosynthetic pathway for UDP-N-acetylglucosamine (UDP-GlcNAc). The C-terminal domain catalyzes the transfer of acetyl group from acetyl coenzyme A to glucosamine-1-phosphate (GlcN-1-P) to produce N-acetylglucosamine-1-phosphate (GlcNAc-1-P), which is converted into UDP-GlcNAc by the transfer of uridine 5-monophosphate (from uridine 5-triphosphate), a reaction catalyzed by the N-terminal domain.
  Evidence for the pathway: by sequence model

Sub-pathway: UDP-N-acetyl-alpha-D-glucosamine from N-acetyl-alpha-D-glucosamine 1-phosphate
Step 1 of 1: Bifunctional protein GlmU, gene glmU (CKO_00067), UniProt A8ACN3, EC 2.7.7.23, 2.3.1.157
  alpha-D-glucosamine 1-phosphate + acetyl-CoA = N-acetyl-alpha-D-glucosamine 1-phosphate + CoA + H(+) [RHEA:13725]
  N-acetyl-alpha-D-glucosamine 1-phosphate + UTP + H(+) = UDP-N-acetyl-alpha-D-glucosamine + diphosphate [RHEA:13509]
  Cofactors: Mg(2+)
  Location: Cytoplasm
  Function: Catalyzes the last two sequential reactions in the de novo biosynthetic pathway for UDP-N-acetylglucosamine (UDP-GlcNAc). The C-terminal domain catalyzes the transfer of acetyl group from acetyl coenzyme A to glucosamine-1-phosphate (GlcN-1-P) to produce N-acetylglucosamine-1-phosphate (GlcNAc-1-P), which is converted into UDP-GlcNAc by the transfer of uridine 5-monophosphate (from uridine 5-triphosphate), a reaction catalyzed by the N-terminal domain.
  Evidence for the pathway: by sequence model
